Multiple stress signals converge on initiation factors and inhibit global protein synthesis
Translational reprogramming in stress response. Botao Liu, et al. Wiley Interdiscip Rev RNA. ;5(3):301-305. PMC3991730, F1

Multiple stress signals converge on initiation factors and inhibit global protein synthesis. Cap-dependent translation initiation requires cap binding, eIF4F complex assembly (light grey square), and ternary complex formation (light yellow square). Nutrient signalling mTORC1 controls eIF4F complex formation by phosphorylating 4EBP, which releases eIF4E for cap binding. Nutrient starvation not only inhibits the mTORC1 signalling pathway, but also triggers GCN2 kinase activity. GCN2 phosphorylates eIF2α that inhibits ternary complex formation. In addition to the GCN2 kinase, other kinases integrate many stress conditions by phosphorylating eIF2α, forming an integrated stress response targeting translation initiation.

Automatic matches of the figure's words to Homo sapiens gene names (unchecked): EIF2AK2, ELF3, EIF2AK3, RPTOR, ELF2, SLTM, MTOR, EIF2AK1, EIF2AK4
